D-oliose (cpd24109) in ModelSEED biochemistry

formula C6H12O4, charge 0, mass 148.0; SMILES C[C@H]1O[C@H](O)C[C@@H](O)[C@H]1O; InChIKey FDWRIIDFYSUTDP-ZXXMMSQZSA-N

MetaCyc CPD-13963

Formed in:
- H2O [inside] + ATP [inside] + D-oliose [outside] => ADP [inside] + Phosphate [inside] + H+ [inside] + D-oliose [inside] (rxn18415, EC 3.6.3.17)